A glycan

Properties
Mass: 3230
Composition: (Gal)3 (GlcNAc)6 (LFuc)1 (Man)3 (Neu5Ac)3

The glycan described above: (Gal)3 (GlcNAc)6 (LFuc)1 (Man)3 (Neu5Ac)3
KEGG glycan G04263

Cross-references
CCSD
GlyTouCan: G33150PJ
JCGGDB: JCGG-STR010822
